FGF7 (fibroblast growth factor 7)
Signalling relations curated in SPIKE. Organism: Homo sapiens.

- Upstream: MIR155 inhibits (-) FGF7. ELISA [Pottier 2009, PMID 19701459]
- Interacts with: COL3A1 (IP) [PMID 16189514]; DUSP3 (IP) [PMID 16189514]; HSPG2 (IP) [PMID 16713569]; COL2A1 (IP) [PMID 16189514]; COL1A1 (IP) [PMID 16189514]